L-methionine biosynthesis via salvage pathway in Pyricularia oryzae (strain 70-15 / ATCC MYA-4617 / FGSC 8958) (Rice blast fungus) (Magnaporthe oryzae)

Class: Amino-acid biosynthesis

Sub-pathway: L-methionine from S-methyl-5-thio-alpha-D-ribose 1-phosphate
Step 2 of 6: Methylthioribulose-1-phosphate dehydratase, gene MDE1, UniProt A4RK52, EC 4.2.1.109
  5-(methylsulfanyl)-D-ribulose 1-phosphate = 5-methylsulfanyl-2,3-dioxopentyl phosphate + H2O [RHEA:15549]
  Cofactors: Zn(2+)
  Location: Cytoplasm
  Function: Catalyzes the dehydration of methylthioribulose-1-phosphate (MTRu-1-P) into 2,3-diketo-5-methylthiopentyl-1-phosphate (DK-MTP-1-P).
  Evidence for the pathway: by sequence model
Step 3 of 6: Enolase-phosphatase E1, gene UTR4, UniProt A4RM80, EC 3.1.3.77
  5-methylsulfanyl-2,3-dioxopentyl phosphate + H2O = 1,2-dihydroxy-5-(methylsulfanyl)pent-1-en-3-one + phosphate [RHEA:21700]
  Cofactors: Mg(2+)
  Location: Cytoplasm. Nucleus
  Evidence for the pathway: by sequence model
Step 4 of 6: Enolase-phosphatase E1, gene UTR4, UniProt A4RM80, EC 3.1.3.77
  5-methylsulfanyl-2,3-dioxopentyl phosphate + H2O = 1,2-dihydroxy-5-(methylsulfanyl)pent-1-en-3-one + phosphate [RHEA:21700]
  Cofactors: Mg(2+)
  Location: Cytoplasm. Nucleus
  Evidence for the pathway: by sequence model
